# NFATC4
Type: protein
Organism: Homo sapiens
Identifier: Q14934
Protein name: Nuclear factor of activated T-cells, cytoplasmic 4

Targets:
1. NFATC4 increases the expression of GPC6 by transcriptional regulation. PMID 21871017
2. NFATC4 increases the expression of PTGS2 by transcriptional regulation. PMID 21871017